MNXR180082: rxn1458_p

Reaction: all-trans-beta-carotene (MNXM1108250) + 2 H2O (WATER) = all-trans-zeaxanthin (MNXM1364630)
Not balanced or not checked.

The same reaction in each source database:
- ModelSEED rxn32018 (rxn1458_p): 2 H2O + beta-Carotene = 4 H+ + Zeaxanthin
